Drug: Exatecan mesylate (USAN)
KEGG drug D01432
Also called: Exatecan mesilate hydrate (JAN); Exatecan mesylate hydrate

[Properties]
  Formula: C24H22FN3O4. CH4SO3. 2H2O
  Exact mass: 567.1687
  Mol weight: 567.59

[Efficacy]
  Antineoplastic, Topoisomerase I inhibitor

[Targets]
  TOP1

[Class]
  Antineoplastic
  DG01529  Topoisomerase inhibitor
  DG01526  Topoisomerase I inhibitor

[Classification]
  Drug groups > Antineoplastic > DG01529  Topoisomerase inhibitor > DG01526  Topoisomerase I inhibitor
  Target-based classification of drugs > Enzymes > Isomerases (EC5) > DNA topoisomerase > TOP1

[Comment]
  Camptothecine derivative

[Cross-references]
  CAS: 197720-53-9
  PubChem: 7848495
  LigandBox: D01432
